FYN (FYN oncogene related to SRC, FGR, YES)
Signalling relations curated in SPIKE. Organism: Homo sapiens.

Member of: Src kinases (family)
Upstream: YES1 activates (+) FYN. Extracted automatically from Kegg XML filespath:hsa04520
Downstream: FYN activates (+) DOK1 by phosphorylation [Liang 2002, PMID 11825908]
Downstream: FYN activates (+) TXK by phosphorylation [Chamorro 2001, PMID 11353545]
Downstream: FYN activates (+) ITPR1 by phosphorylation [Jayaraman 1996, PMID 8633244]
Downstream: FYN activates (+) SIT1 by phosphorylation [Marie-Cardine 1999, PMID 10209036]
Downstream: FYN inhibits (-) CTNNB1. Extracted automatically from Kegg XML filespath:hsa04520
Downstream: FYN inhibits (-) CTNND1. Extracted automatically from Kegg XML filespath:hsa04520
Downstream: FYN activates (+) CD247 by phosphorylation [Raab 1997, PMID 9047237]
Downstream: FYN inhibits (-) CTLA4 by phosphorylation [Schneider 2000, PMID 10694513]
Downstream: FYN activates (+) LCP2 by phosphorylation [Denny 2000, PMID 10648627]
Downstream: FYN activates (+) VAV1 by phosphorylation [Huang 2000, PMID 11005864]
Downstream: FYN activates (+) FYB1 by phosphorylation [Veale 1999, PMID 10497204]
Downstream: FYN activates (+) SKAP1 by phosphorylation [Wu 2002, PMID 12171928]
Downstream: FYN activates (+) TRAT1 by phosphorylation [Bruyns 1998, PMID 9687533]
Downstream: FYN activates (+) WAS by phosphorylation [Badour 2004, PMID 14707117]
Downstream: FYN activates (+) SYK by phosphorylation [Kurosaki 1994, PMID 7513017]
Downstream: FYN activates (+) SH3BP2 by phosphorylation [Foucault 2005, PMID 15345594]
Downstream: FYN activates (+) PIK3R1 by phosphorylation [Karnitz 1994, PMID 7515100]
Downstream: FYN activates (+) PIK3R2 by phosphorylation [Karnitz 1994, PMID 7515100]
Downstream: FYN inhibits (-) NFE2L2 by phosphorylation [Jain 2006, PMID 16513647]
Interacts with: SHANK3 [PMID 17474147]; RAF1 (IP) [PMID 16713569]; PXN (IP) [PMID 16713569]; PTPN11 (IP) [PMID 16713569]; PTPRC (IP) [PMID 16713569]; PTPRA (IP) [PMID 16713569]; ASB16 [PMID 17474147]; PTPN5 (IP) [PMID 16713569]; PTPN4 [PMID 17474147]; PTK2 (IP) [PMID 16713569]; ABL1 [PMID 17474147]; NFASC [PMID 17474147]; DOCK1 [PMID 17474147]; FCGR2B [PMID 17474147]; RASA1 (IP) [PMID 16713569]; EPB41L3 [PMID 17474147]; CKAP5 [PMID 17474147]; RRAS [PMID 17474147]; SNX12 [PMID 17474147]; SNX8 [PMID 17474147]; NELFB [PMID 17474147]; DLGAP4 [PMID 17474147]; BAZ2A [PMID 17474147]; DDX41 [PMID 17474147]; CYP4F2 [PMID 17474147]
Interacts with: EPHA8 (IP) [PMID 16713569]; GP6 (IP) [PMID 16713569]; PRICKLE3 [PMID 17474147]; FANCA [PMID 17474147]; LTBP2 [PMID 17474147]; SH2D1A (IP) [PMID 16713569, 16983070]; SEMA7A [PMID 17474147]; DKKL1 [PMID 17474147]; CD226 (IP) [PMID 16713569]; F2RL2 [PMID 17474147]; ADAM15 (IP) [PMID 11741929, 16713569]; RIN3 [PMID 17474147]; SNX3 [PMID 17474147]; MAG (IP) [PMID 16713569]; SKAP1 (IP) [PMID 12171928, 16713569]; MCAM (IP) [PMID 16713569]; MAP2 [PMID 15536091]; CD55 (IP) [PMID 16713569]; POLD1 [PMID 17474147]; FASLG (IP) [PMID 16713569]; FLNA [PMID 17474147]; PIK3R2 (IP) [PMID 1652056, 16713569]; PIK3R1 (IP) [PMID 1652056, 16713569]; PKD1 [PMID 17474147]; GPR63 [PMID 17474147]
Interacts with: CDKL5 [PMID 17474147]; ZAP70 (IP) [PMID 7760813, 16713569]; PLCG1 (IP) [PMID 16713569]; PLAUR (IP) [PMID 16713569]; PLCG2 (IP) [PMID 16713569]; PLD2 (IP) [PMID 16713569]; PRKCQ (IP) [PMID 16713569]; PRKCD (Y2H) [PMID 17145710]; PPP1R3D [PMID 17474147]; ARHGEF11 [PMID 17474147]; EPHB3 (IP) [PMID 16713569]; BMP8B [PMID 17474147]; ASAP2 [PMID 17474147]; MOS [PMID 17474147]; CD247 (IP) [PMID 16713569]; NCKIPSD [PMID 17474147]; PTK2B (IP) [PMID 10867021, 16713569]; CNTN1 (IP) [PMID 16713569]; G3BP1 (IP) [PMID 15743820]; VAV1 (IP) [PMID 16713569]; UCK2 (IP) [PMID 16713569]; NCK1 (IP) [PMID 16966330]; PPP1R12A [PMID 17474147]; PAG1 (IP) [PMID 16713569]; DLGAP2 [PMID 17474147]
Interacts with: XRCC1 [PMID 17474147]; WIPF1 [PMID 17474147]; WAS (IP) [PMID 7565724, 14707117, 16713569]; NPHS1 (IP) [PMID 16713569]; CD79A [PMID 1506682]; NTRK2 (IP) [PMID 16713569]; ORC1 [PMID 17474147]; PAX7 [PMID 17474147]; PAX3 [PMID 17474147]; CD3D (IP) [PMID 16888650]; PAK2 [PMID 16374509]; RP1L1 [PMID 17474147]; KMT2B [PMID 17474147]; CD44 (IP) [PMID 16713569]; CTLA4 (IP) [PMID 16713569]; MED28 (Y2H) [PMID 17145710]; PECAM1 (IP) [PMID 16713569]; PDGFRB (IP) [PMID 16713569]; DLGAP3 [PMID 17474147]; TGOLN2 [PMID 17474147]; BRPF3 [PMID 17474147]; SUV39H2 [PMID 17474147]; DNM3 [PMID 17474147]; DOCK3 [PMID 17474147]; RACK1 (IP) [PMID 16713569]
Interacts with: TULP4 [PMID 17474147]; CDC27 [PMID 17474147]; CD36 (IP) [PMID 16713569]; KHDRBS1 (IP) [PMID 7516469, 16713569]; CNTNAP1 [PMID 17474147]; MAP4K5 [PMID 17474147]; MAP4K1 [PMID 17474147]; TRAIP [PMID 17474147]; CD2AP (IP) [PMID 16713569, 17474147]; CSK (IP) [PMID 16713569]; NEK8 [PMID 17474147]; AKAP6 [PMID 17474147]; DLX4 [PMID 17474147]; FCER2 (IP) [PMID 16713569]; VPS13A [PMID 17474147]; RIMS1 [PMID 17474147]; ZNF106 (IP) [PMID 16713569]; EXTL3 [PMID 17474147]; DLGAP1 [PMID 17474147]; MKI67 [PMID 17474147]; CNTFR [PMID 17474147]; GPR45 [PMID 17474147]; BRCA2 [PMID 17474147]; FOXF2 [PMID 17474147]; CBL (IP) [PMID 7642581, 8621719, 9535867, 16713569]
Interacts with: WNK2 [PMID 17474147]; DUSP15 [PMID 17474147]; DNASE1L2 [PMID 17474147]; TYK2 (IP) [PMID 16713569]; TXK [PMID 11353545]; TYRO3 (IP) [PMID 16713569]; TUBA3C (IP) [PMID 16713569]; TUBA4A (IP) [PMID 16713569]; TULP1 [PMID 17474147]; TRPC6 (IP) [PMID 16713569]; EPHA4 (IP) [PMID 16713569]; TMPO [PMID 17474147]; ASAP1 [PMID 17474147]; FLNC [PMID 17474147]; NBEA [PMID 17474147]; PDIA2 [PMID 17474147]; THY1 (IP) [PMID 16713569]; NKX2-1 [PMID 17474147]; LRBA [PMID 17474147]; AIRE [PMID 17474147]; CACNA1F [PMID 17474147]; MS4A1 (IP) [PMID 16713569]; FAS (IP) [PMID 16713569, 17159908]; GAB3 (IP) [PMID 16713569]; BCL3 (IP) [PMID 16713569]
Interacts with: SLAMF1 (IP) [PMID 16713569]; RAPGEF1 [PMID 17474147]; GRB10 (IP) [PMID 16713569]; NR3C1 [PMID 16888650]; GRIN2B (IP) [PMID 16713569]; GRIN2A (IP) [PMID 16713569]; HCN2 [PMID 17474147]; BCAR1 (IP) [PMID 9020138, 16713569, 17474147]; GNS [PMID 17474147]; SHC1 (IP) [PMID 7516469, 16713569]; DAG1 [PMID 17474147]; TSKS [PMID 17474147]; CHAF1A [PMID 17474147]; SHROOM2 [PMID 17474147]; GAD1 [PMID 17474147]; GABBR1 [PMID 17474147]; SF3B4 [PMID 17474147]; HNRNPR [PMID 17474147]; NR5A1 [PMID 17474147]; SELENON [PMID 17474147]; ADD2 (IP) [PMID 16713569]; RTN4 [PMID 17474147]; WASF2 (IP) [PMID 16713569]; TRPV4 (IP) [PMID 16713569]; CSF1R (IP) [PMID 16713569]
Interacts with: SYK (IP) [PMID 9535867, 16713569]; PRX [PMID 17474147]; HDAC6 [PMID 17474147]; HCN4 [PMID 17474147]; TDRD1 [PMID 17474147]; SRC (IP) [PMID 16966330]; HEXA [PMID 17474147]; NCKAP5 [PMID 17474147]; CCR10 [PMID 17474147]; SNX17 [PMID 17474147]; RIMS2 [PMID 17474147]; SDC3 (IP) [PMID 16713569]; MEPE [PMID 17474147]; GUCY2D [PMID 17474147]; TRIM39 [PMID 17474147]; GTF3A [PMID 17474147]; SPHK2 (Y2H) [PMID 17145710]; GSTZ1 [PMID 17474147]; SP1 [PMID 17474147]; SOS2 [PMID 17474147]; SOS1 (IP) [PMID 16713569, 17474147]; SPN (IP) [PMID 16713569]; SNCA (IP) [PMID 16713569]; SON (IP) [PMID 16713569]; GCFC2 [PMID 17474147]
Interacts with: CD19 (IP) [PMID 16713569]; HOXC8 [PMID 17474147]; CDK1 (IP) [PMID 16713569]; SLC24A1 [PMID 17474147]; HNRNPK (IP) [PMID 16713569]; MED14 [PMID 17474147]; APOL5 [PMID 17474147]; ATXN1 (IP) [PMID 16713569]; HSP90AA1 (IP) [PMID 16888650]; HRAS [PMID 12695509]; C6 [PMID 17474147]; HTR6 (Y2H) [PMID 17145710]; SYNJ2 [PMID 17474147]; SPHK1 (Y2H) [PMID 17145710]; WASF1 (IP) [PMID 16713569]; SKAP2 (IP) [PMID 16713569]; CAST [PMID 17474147]; CENPA [PMID 17474147]; EVL (IP) [PMID 16713569]; NFS1 [PMID 17474147]; UNC119 (IP) [PMID 14757743, 16713569]; DLG4 (IP) [PMID 16713569]; CCKBR [PMID 17474147]; ITPR1 [PMID 8633244]; JAK2 (IP) [PMID 16713569]
Interacts with: ITK (IP) [PMID 16713569]; ITGB4 [PMID 11684709]; NPVF [PMID 17474147]; KIT [PMID 9799234]; KDR (IP) [PMID 16966330]; CD48 (IP) [PMID 16713569]; IL3RA [PMID 17474147]; IL7R (IP) [PMID 7515933, 16713569]; FNBP4 (IP) [PMID 16713569]; CTNND2 (IP) [PMID 16713569]; CSF2RB [PMID 9195918]; ABL2 [PMID 17474147]; SIT1 (IP) [PMID 16713569]; DAB2 [PMID 17474147]; SOCS1 (IP) [PMID 16713569]; TNK2 (IP) [PMID 16713569]; RPP38 [PMID 17474147]; DYNLT1 (IP) [PMID 16713569]; EPS15 [PMID 17474147]; SCARF2 [PMID 17474147]; FYB1 (IP) [PMID 9207119, 10497204, 16713569]; ISG20L2 [PMID 17474147]; CELSR3 [PMID 17474147]; FAM110A [PMID 17474147]; CD2 (IP) [PMID 9677430, 16713569]
Interacts with: FCGR2C [PMID 17474147]